Curated chemical-gene interactions, Comparative Toxicogenomics Database
Organism: Mammalia

Effects on cell and tissue processes:
- [the compound results in increased negative regulation of oxidoreductase activity] which results in decreased indoleamine 2,3-dioxygenase activity, in Placenta (PMID 17430113)
- [[the compound results in increased negative regulation of oxidoreductase activity] which results in decreased indoleamine 2,3-dioxygenase activity] which results in increased negative regulation of tolerance induction, in Placenta (PMID 17430113)
- the compound results in increased negative regulation of oxidoreductase activity, in Placenta (PMID 17430113)

Compound: 1-methyl-L-tryptophan (MeSH C000629814)
